Reaction: all-trans-beta-carotene + a reduced two electron carrier + O2 = echinenone + Acceptor + H2O
Not balanced or not checked.
Compounds:
- all-trans-beta-carotene (MNXM1108250; chebi:17579), C40H56, charge 0, SMILES CC1=C(/C=C/C(C)=C/C=C/C(C)=C/C=C/C=C(C)/C=C/C=C(C)/C=C/C2=C(C)CCCC2(C)C)C(C)(C)CCC1
- a reduced two electron carrier (MNXM36; metacycM:Donor-H2), H4*, charge 0, SMILES [H][*]([H])([H])[H]
- O2 (MNXM735438; chebi:15379), O2, charge 0, SMILES O=O
- echinenone (MNXM3591; chebi:4746), C40H54O, charge 0, SMILES CC1=C(/C=C/C(C)=C/C=C/C(C)=C/C=C/C=C(C)/C=C/C=C(C)/C=C/C2=C(C)C(=O)CCC2(C)C)C(C)(C)CCC1
- Acceptor (MNXM8975; keggC:C00028)
- H2O (WATER; mnx:WATER), H2O, charge 0, SMILES [H]O[H]

The same reaction in each source database:
- ModelSEED: O2 + beta-Carotene + Donor-H2 = H2O + 2 H+ + Echinenone + Acceptor

Names: AdKeto1; RXN-8184.c
EC numbers: 1.14.99.-
Source identifiers: ModelSEED rxn24669
MetaNetX MNXR177103
